Metabolic network of lipid synthesis in Y
Application of metabolic controls for the maximization of lipid production in semicontinuous fermentation. Jingyang Xu, et al. Proc Natl Acad Sci U S A. 2017 Jul 3;114(27):E5308-E5316. PMC5502627, F6

Metabolic network of lipid synthesis in Y. lipolytica. Abbreviations used: DAG, diacylglyceride; LPA, lysophosphatidic acid; oPPP, oxidative pentose phosphate pathway; PA, phosphatidic acid; TAG, triacylglyceride.

Candidate Homo sapiens genes, from OCR of the figure and alias matching: DECR1, PER1, ATP8A2, LPA, TMED7, LINC01194, MTG1
